Keratan sulfate/keratin metabolism

Organism: Homo sapiens
Source: Reactome R-HSA-1638074; GO: keratan sulfate proteoglycan metabolic process (GO:0042339)

Keratan sulfate (KS) (a glycosaminoglycan, GAG) is a linear polysaccharide that consists of the repeating disaccharide unit GlcNAc-Gal (N-acetylglucosamine-galactose). KS can perform a structural function and is found in bone, cartilage and the cornea. In joints, it also acts as a shock absorber due to its highly hydrated nature. There are several classes of KS, KSI, II and III. KSI is N-linked to asparagine (Asn) residues in the core protein and is predominantly found in the cornea. KSII is O-linked to serine (Ser) or Thr (threonine) residues in the core protein and is found predominantly in cartilage linked to the protein aggrecan, forming the most abundant proteoglycan in cartilage. A third class of KS, KSIII, are proteoglycans in the brain. KSIII chains are linked to Ser/Thr residues in the core protein via mannose (Funderburgh 2000, Funderburgh 2002).
Normally, the body degrades GAGs as a natural turnover. Defects in the degradative enzymes cause the autosomal recessive mucopolysaccharide storage disease Morquio's syndrome (also called mucopolysaccharidosis IV). This involves the build up of KS in lysosomes, manifesting clinically as skeletal, dental and corneal abnormalities (Tomatsu et al. 2005).
References, PMID: 16287098, 12512857, 11030741

Parent pathway: Glycosaminoglycan metabolism
Child pathways:
- Keratan sulfate biosynthesis
- Keratan sulfate degradation

Members (sub-pathways included) (37): ACAN, B3GNT2, B3GNT3, B3GNT4, B3GNT7, B4GALT1, B4GALT2, B4GALT3, B4GALT4, B4GALT5, B4GALT6, B4GAT1, CHST1, CHST2, CHST3, CHST5, CHST6, FMOD, GALNS, GLB1, GLB1L, GLB1L2, GLB1L3, GNS, HEXA, HEXB, KERA, LUM, OGN, OMD, PRELP, SLC35D2, ST3GAL1, ST3GAL2, ST3GAL3, ST3GAL4, ST3GAL6